# Acid-sensing (proton-gated) ion channels (ASICs)
Class: ligand-gated ion channel

Members:
1. ASIC1: ASIC1 (acid sensing ion channel subunit 1)
2. ASIC2: ASIC2 (acid sensing ion channel subunit 2)
3. ASIC3: ASIC3 (acid sensing ion channel subunit 3)